# Phosphoinositide 3-phosphatase (YMR1, YJR110W, UniProt P47147); also called Yeast myotubularin-related protein 1

Organism: Saccharomyces cerevisiae S288C
EC: 3.1.3.64
Location: Cytoplasm
General function: Involved in phosphatase activity
Specific function: Involved in the control of phosphotidylinositol 3- phosphate (PI(3)P)-dependent signaling and in the maintenance of endosomal system integrity

## Reactions
1-phosphatidyl-1D-myo-inositol 3-phosphate + water <=> phosphate + 1-Phosphatidyl-D-myo-inositol + hydron

## Metabolites
hydron; water

## Gene Ontology
Function: phosphatase activity; protein tyrosine phosphatase activity; phosphoprotein phosphatase activity; catalytic activity; hydrolase activity; hydrolase activity, acting on ester bonds; phosphoric ester hydrolase activity
Process: dephosphorylation; metabolic process; cellular metabolic process; phosphorus metabolic process; phosphate metabolic process

## References
PMID 8641269, PMID 2689869, PMID 14562095, PMID 14562106, PMID 15169871, PMID 18407956